SAM regulon
Petrotoga mobilis SJ95, RegPrecise 3

Biological process: Methionine biosynthesis
Effector: S-adenosylmethionine
Regulator family: RF00162
Regulog: SAM - Thermotogales
Regulator type: RNA regulatory element
Size: 3 genes in 1 operons
Method: comparative genomics reconstruction; positions are relative to the first gene's start codon

Regulated operons:
Operon metN-metQ-metP
  Element: TTCCTTATCGAGAGA... at -274 (score 98.9)
  metN (Pmob_1131): Methionine ABC transporter substrate-binding protein
  metQ (Pmob_1130): Methionine ABC transporter ATP-binding protein
  metP (Pmob_1129): Methionine ABC transporter permease protein
